MNXR150534: long-chain fatty acid omega-monooxygenase

Reaction: hexadecanoate (MNXM108) + a reduced flavin (MNXM728238) + O2 (MNXM735438) = 16-hydroxyhexadecanoate (MNXM2459) + an oxidized flavin (MNXM729100) + H2O (WATER)
Not balanced or not checked.
EC numbers: 1.14.14.80 (long-chain fatty acid omega-monooxygenase)

The same reaction in each source database:
- MetaCyc RXN-16398: palmitate + dioxygen + a reduced [NADPH-hemoprotein reductase] => 16-hydroxypalmitate + an oxidized [NADPH-hemoprotein reductase] + H2O
